hypochlorous acid (Homo sapiens): relations recorded in HumanCyc
Pathway Commons derived these pairs by rule from the database's reactions. Any PMIDs belong to those reactions, and may not test the pair.

hypochlorous acid is produced from chloride [PMID 206633, 225142, 3032796, 7866270, 9348429, 10519157 and 12 more]; hydrogen peroxide [PMID 206633, 225142, 3032796, 7866270, 9348429, 10519157 and 12 more].